# dopachrome tautomerase
KEGG ortholog K22203
Symbol: DCE
EC: 5.3.3.12

Reactions catalysed
- L-Dopachrome <=> 5,6-Dihydroxyindole-2-carboxylate (R03673)

Pathways
- Tyrosine metabolism (map00350)
- Metabolic pathways (map01100)

Functional classification
- Enzymes > 5. Isomerases > 5.3  Intramolecular oxidoreductases > 5.3.3  Transposing C=C bonds > 5.3.3.12  L-dopachrome isomerase

Genes in model organisms
- Drosophila melanogaster (fruit fly): yellow-f, Dmel_CG8063

Cross-references
- GO: 0004167

References
- Han Q et al. Identification of Drosophila melanogaster yellow-f and yellow-f2 proteins as dopachrome-conversion enzymes. Biochem J 368:333-40 (2002) doi:10.1042/BJ20020272
